MNXR189949: CDP-diacylglycerol:sn-glycerol-3-phosphate 3-phosphatidyltransferase

Reaction: CMP + 3 H(+) + a 1,2-diacyl-sn-glycero-3-phospho-(1'-sn-glycero-3'-phosphate) = CDP-diacylglycerol + sn-glycerol 3-phosphate
Mass and charge balanced.
EC numbers: 2.7.8.5 (CDP-diacylglycerol--glycerol-3-phosphate 1-phosphatidyltransferase)

The same reaction in each source database:
- KEGG R01801 (CDP-diacylglycerol:sn-glycerol-3-phosphate 3-phosphatidyltransferase): CDP-diacylglycerol + sn-Glycerol 3-phosphate <=> CMP + Phosphatidylglycerophosphate
